Drug group: alpha2-Adrenergic receptor antagonist
KEGG drug group DG01460

## Class
Cardiovascular agent
DG01466  Adrenergic receptor antagonist
DG01465  alpha-Adrenergic receptor antagonist

## Members
Yohimbine
D08685  Yohimbine (DCF)
D06671  Yohimbine hydrochloride (USP)
Chlorpromazine
D00270  Chlorpromazine (USP/INN)
D00789  Chlorpromazine hydrochloride (JP19/USP)  <JP/US>
D03274  Chlorpromazine hibenzate (JAN)
D04034  Chlorpromazine phenolphthalinate (JAN)  <JP>
D09819  Chlorpromazine tannate (JAN)
Mianserin
D08216  Mianserin (INN)
D01358  Mianserin hydrochloride (JAN/USAN)  <JP>
Mirtazapine
D00563  Mirtazapine (JAN/USP/INN)  <JP/US>
D11056  Mirtazapine hydrate (JAN)
Setiptiline
D08511  Setiptiline (INN)
D02034  Setiptiline maleate (JAN)  <JP>
D02569  Sunepitron hydrochloride (USAN)
D02972  Aptazapine maleate (USAN)
D03002  Atipamezole (USAN/INN)
D03672  Delequamine hydrochloride (USAN)
D04223  Fluparoxan hydrochloride (USAN)
D04514  Imiloxan hydrochloride (USAN)
